(4S,8R)-2,19-dihydroxy-7,9-dioxapentacyclo[10.8.0.03,10.04,8.04,19]icosa-1,3(10),5,11,14,16-hexaene-13,18,20-trione (cpd46961) in ModelSEED biochemistry

formula C18H10O7, charge 0, mass 338.273; SMILES O=C1C2=CC=CC(=O)C2(O)C(=O)c2c1cc1c(c2O)[C@@H]2C=CO[C@@H]2O1; InChIKey CWIKBEMWXAIHAT-WCIFWMEBSA-N

MetaCyc CPD-23459

Formed in:
- 16-deoxyversicolorin A epoxide <=> (4S,8R)-2,19-dihydroxy-7,9-dioxapentacyclo[10.8.0.03,10.04,8.04,19]icosa-1,3(10),5,11,14,16-hexaene-13,18,20-trione (rxn60477)
Consumed in:
- NADPH + O2 + H+ + (4S,8R)-2,19-dihydroxy-7,9-dioxapentacyclo[10.8.0.03,10.04,8.04,19]icosa-1,3(10),5,11,14,16-hexaene-13,18,20-trione => H2O + NADP + (4S,8R)-2,20-dihydroxy-7,9,13-trioxapentacyclo[10.9.0.03,10.04,8.015,20]henicosa-1,3(10),5,11,15,17-hexaene-14,19,21-trione (rxn57063)